# Universal ribosomal protein uL10
Organism: Homo sapiens
Source: UniProt family, family

Members (4):
MRPL10, MRTO4, RPLP0, RPLP0P6